Adapalene
organism not stated, Comparative Toxicogenomics Database, MeSH D000068816

Adapalene binds to protein:
- RARA, RARB (PMID 21864882)
- RARG (PMID 9990413)

Interactions in context:
- Adapalene binds to and results in increased activity of RARB protein (PMID 10651997)
- Adapalene binds to and results in increased activity of RARG protein (PMID 10651997)

Effects on cell and tissue processes:
- Adapalene results in increased apoptotic process (PMID 21548569)
